A compound

[Properties]
  Formula: C12H13OSR

[Reactions]
  Acetyl-CoA + 5 Malonyl-CoA + Acyl-carrier protein <=> this compound (R13145, EC 2.3.1.-)
  Fumagillol + this compound <=> Prefumagillin + Acyl-carrier protein (R13146)

[Pathways]
  Biosynthesis of various antibiotics (map00998)
  Metabolic pathways (map01100)
  Biosynthesis of secondary metabolites (map01110)

[Modules]
  Fumagillin biosynthesis, farnesyl-PP => fumagillin (M00969)

This compound is Dodecapentaenoyl-[acyl-carrier protein].
KEGG compound C22651
Also called: Dodecapentaenoyl-[acp]

[Comment]
  Generic compound in reaction hierarchy

[Cross-references]
  PubChem: 497620010
